Organism: not recorded
EC: 2.7.8.-

Function
Catalyzes the phosphatidyl group transfer from one phosphatidylglycerol molecule to another to form cardiolipin (CL) (diphosphatidylglycerol) and glycerol.

Reactions catalysed
PE(17:0/16:0) + PG(16:0/16:0) => Ethanolamine + CL(17:0cycw7/18:1(9Z)/17:0cycw7/17:0cycw7)
PE(16:0/18:0) + PG(16:0/17:0) => Ethanolamine + CL(17:0cycw7/18:1(9Z)/17:0cycw7/19:0cycw7)
PG(18:1(9Z)/18:1(9Z)) + PE(15:0cycw5/15:0cycw5) => CL(15:0cycw5/15:0cycw5/18:1(9Z)/18:1(9Z)) + Ethanolamine

Enzyme or complex: Cardiolipin synthase 2 (Cardiolipin synthase B, clsB, UniProt A0A066T6X3)